Pathway: L-threonine biosynthesis
Organism: Mycobacterium bovis (strain ATCC BAA-935 / AF2122/97)

Class: Amino-acid biosynthesis

Sub-pathway: L-threonine from L-aspartate
Step 1 of 5: Aspartokinase, gene ask (BQ2027_MB3736C), UniProt P0A4Z9, EC 2.7.2.4
  L-aspartate + ATP = 4-phospho-L-aspartate + ADP [RHEA:23776]
  Regulation: Feedback inhibition by lysine and threonine.
  Function: Catalyzes the phosphorylation of the beta-carboxyl group of aspartic acid with ATP to yield 4-phospho-L-aspartate, which is involved in the branched biosynthetic pathway leading to the biosynthesis of amino acids lysine, threonine, isoleucine and methionine.
Step 2 of 5: Aspartate-semialdehyde dehydrogenase, gene asd (BQ2027_MB3735C), UniProt P0A543, EC 1.2.1.11
  L-aspartate 4-semialdehyde + phosphate + NADP(+) = 4-phospho-L-aspartate + NADPH + H(+) [RHEA:24284]
  Function: Catalyzes the NADPH-dependent formation of L-aspartate-semialdehyde (L-ASA) by the reductive dephosphorylation of L-aspartyl-4-phosphate.
  Evidence for the pathway: by sequence model
Step 3 of 5: Homoserine dehydrogenase, gene hom (BQ2027_MB1326), UniProt P63630, EC 1.1.1.3
  L-aspartate 4-semialdehyde + NADPH + H(+) => L-homoserine + NADP(+) [RHEA:15761]
  L-aspartate 4-semialdehyde + NADH + H(+) => L-homoserine + NAD(+) [RHEA:15757]
  Cofactors: a metal cation
  Function: Catalyzes the conversion of L-aspartate-beta-semialdehyde (L-Asa) to L-homoserine (L-Hse), the third step in the biosynthesis of threonine and methionine from aspartate.
  Evidence for the pathway: by similarity
Step 4 of 5: Homoserine kinase, gene thrB (BQ2027_MB1328), UniProt P65225, EC 2.7.1.39
  L-homoserine + ATP = O-phospho-L-homoserine + ADP + H(+) [RHEA:13985]
  Location: Cytoplasm
  Function: Catalyzes the ATP-dependent phosphorylation of L-homoserine to L-homoserine phosphate.
  Evidence for the pathway: by sequence model
Step 5 of 5: Threonine synthase, gene thrC (BQ2027_MB1327), UniProt P66903, EC 4.2.3.1
  O-phospho-L-homoserine + H2O = L-threonine + phosphate [RHEA:10840]
  Cofactors: pyridoxal 5'-phosphate
  Function: Catalyzes the gamma-elimination of phosphate from L-phosphohomoserine and the beta-addition of water to produce L-threonine.
